MNXR199675: reaction in the MetaNetX namespace

Reaction: GDP (MNXM1103285) + Ni-[HypB hydrogenase accessory protein] (MNXM1566498) + phosphate (MNXM9) = GTP (MNXM1103553) + a HypB hydrogenase accessory protein (MNXM1566443) + Ni(2+) (MNXM731950) + H2O (WATER)
Not balanced or not checked.

The same reaction in each source database:
- MetaCyc RXN-22956: Ni2+ + a HypB hydrogenase accessory protein + GTP + H2O => Ni-[HypB hydrogenase accessory protein] + GDP + phosphate + H+
